RHEA:25767: 3-carboxy-2-oxobutanoate + H(+) = 2-oxobutanoate + CO2

Left side:
- 3-carboxy-2-oxobutanoate [2-methyl-3-oxosuccinate(2−)]: CHEBI:58851; formula C5H4O5, charge -2; SMILES CC(C(=O)[O-])C(=O)C(=O)[O-]
- H(+) [hydron]: CHEBI:15378; formula H, charge 1; SMILES [H+]
Right side:
- 2-oxobutanoate: CHEBI:16763; formula C4H5O3, charge -1; SMILES CCC(=O)C(=O)[O-]
- CO2 [carbon dioxide]: CHEBI:16526; formula CO2, charge 0; SMILES O=C=O
Reaction SMILES (left to right): CC(C(=O)[O-])C(=O)C(=O)[O-].[H+]>>CCC(=O)C(=O)[O-].O=C=O
Status: approved, chemically balanced.
Comment: This reaction can occur spontaneously. RHEA:25767 part of RHEA:32715

Literature: PMID:17449626
